tetrathiomolybdate
Mus musculus, Comparative Toxicogenomics Database, MeSH C020809

Tetrathiomolybdate results in increased phosphorylation of protein:
- Acaca (PMID 24218578)

Tetrathiomolybdate results in decreased activity of protein:
- Cp (PMID 21724870)

Tetrathiomolybdate results in decreased expression of protein:
- Cp (PMID 24013775)

Interactions in context:
- tetrathiomolybdate inhibits the reaction [Oxygen deficiency affects the localization of ATP7A protein] (PMID 19351718)
- tetrathiomolybdate inhibits the reaction [ATP7B gene mutant form results in increased abundance of Copper] (PMID 11803042)
- tetrathiomolybdate inhibits the reaction [Bleomycin results in increased expression of CCL2 mRNA] (PMID 15541506)
- tetrathiomolybdate inhibits the reaction [Bleomycin results in increased expression of CCL2 protein] (PMID 15541506)
- tetrathiomolybdate inhibits the reaction [lipopolysaccharide, E coli O55-B5 results in increased expression of CCL2 mRNA] (PMID 21724870)
- tetrathiomolybdate inhibits the reaction [lipopolysaccharide, E coli O55-B5 results in increased secretion of and results in increased expression of CCL2 protein] (PMID 21724870)
- tetrathiomolybdate inhibits the reaction [Doxorubicin results in increased expression of CKM protein] (PMID 16242529)
- tetrathiomolybdate inhibits the reaction [Bleomycin results in increased expression of CP protein] (PMID 12624602)
- tetrathiomolybdate inhibits the reaction [lipopolysaccharide, E coli O55-B5 results in increased expression of ICAM1 mRNA] (PMID 21724870)
- tetrathiomolybdate inhibits the reaction [lipopolysaccharide, E coli O55-B5 results in increased secretion of and results in increased expression of ICAM1 protein] (PMID 21724870)
- tetrathiomolybdate inhibits the reaction [lipopolysaccharide, E coli O55-B5 results in increased secretion of IL1A protein] (PMID 21724870)
- tetrathiomolybdate inhibits the reaction [Doxorubicin results in increased expression of IL1B protein] (PMID 16242529)
- tetrathiomolybdate inhibits the reaction [Doxorubicin results in increased expression of IL2 protein] (PMID 16242529)
- tetrathiomolybdate inhibits the reaction [di-2-pyridylketone-4,4-dimethyl-3-thiosemicarbazone inhibits the reaction [[Tetradecanoylphorbol Acetate co-treated with Ionomycin] results in increased expression of IL2RA protein]] (PMID 23134680)
- tetrathiomolybdate inhibits the reaction [lipopolysaccharide, E coli O55-B5 results in increased expression of IL6 mRNA] (PMID 21724870)
- tetrathiomolybdate inhibits the reaction [[cupric chloride results in increased abundance of Copper] inhibits the reaction [[lead acetate results in increased abundance of Lead] which results in increased activity of SOD1 protein]] (PMID 40010429)
- tetrathiomolybdate inhibits the reaction [[lead acetate results in increased abundance of Lead] inhibits the reaction [[cupric chloride results in increased abundance of Copper] which results in increased activity of SOD1 protein]] (PMID 40010429)
- tetrathiomolybdate inhibits the reaction [[cupric chloride results in increased abundance of Copper] inhibits the reaction [[lead acetate results in increased abundance of Lead] which results in increased activity of SOD2 protein]] (PMID 40010429)
- tetrathiomolybdate inhibits the reaction [[lead acetate results in increased abundance of Lead] inhibits the reaction [[cupric chloride results in increased abundance of Copper] which results in increased activity of SOD2 protein]] (PMID 40010429)
- tetrathiomolybdate inhibits the reaction [Bleomycin results in increased expression of TGFB1 protein] (PMID 15541506)
- tetrathiomolybdate inhibits the reaction [Bleomycin results in increased expression of TNF mRNA] (PMID 15541506)
- tetrathiomolybdate inhibits the reaction [Doxorubicin results in increased expression of TNF protein] (PMID 16242529)
- tetrathiomolybdate inhibits the reaction [lipopolysaccharide, E coli O55-B5 results in increased expression of TNF mRNA] (PMID 21724870)
- tetrathiomolybdate inhibits the reaction [lipopolysaccharide, E coli O55-B5 results in increased secretion of TNF protein] (PMID 21724870)
- tetrathiomolybdate inhibits the reaction [Doxorubicin results in increased expression of TNNI3 protein] (PMID 16242529)
- tetrathiomolybdate inhibits the reaction [lipopolysaccharide, E coli O55-B5 results in increased expression of VCAM1 mRNA] (PMID 21724870)
- tetrathiomolybdate inhibits the reaction [lipopolysaccharide, E coli O55-B5 results in increased secretion of and results in increased expression of VCAM1 protein] (PMID 21724870)

Effects on cell and tissue processes:
- tetrathiomolybdate results in decreased angiogenesis, in Pancreas, Islets of Langerhans (PMID 24218578)
- tetrathiomolybdate inhibits the reaction [[cupric chloride results in increased abundance of Copper] promotes the reaction [[lead acetate results in increased abundance of Lead] which results in increased apoptotic process]], in Neurons, Cell Line, Transformed (PMID 40010429)
- tetrathiomolybdate results in decreased ATP biosynthetic process, in Pancreas, Islets of Langerhans, Cell Line, Tumor (PMID 24218578)
- tetrathiomolybdate results in decreased ATP biosynthetic process, in Pancreas, Islets of Langerhans (PMID 24218578)
- tetrathiomolybdate affects blood vessel morphogenesis, in Blood Vessels (PMID 24013775)
- Copper inhibits the reaction [tetrathiomolybdate results in decreased cell population proliferation], in Pancreas, Islets of Langerhans, Cell Line, Tumor (PMID 24218578)
- Deoxyglucose promotes the reaction [tetrathiomolybdate results in decreased cell population proliferation], in Pancreas, Islets of Langerhans, Cell Line, Tumor (PMID 24218578)
- Oxamic Acid promotes the reaction [tetrathiomolybdate results in decreased cell population proliferation], in Pancreas, Islets of Langerhans, Cell Line, Tumor (PMID 24218578)
- tetrathiomolybdate results in decreased cell population proliferation, in Pancreas, Islets of Langerhans (PMID 24218578)
- tetrathiomolybdate results in decreased cell population proliferation, in Pancreas, Islets of Langerhans, Cell Line, Tumor (PMID 24218578)
- tetrathiomolybdate results in decreased cytochrome-c oxidase activity, in Pancreas, Islets of Langerhans, Cell Line, Tumor (PMID 24218578)
- tetrathiomolybdate results in decreased cytochrome-c oxidase activity, in Pancreas, Islets of Langerhans (PMID 24218578)
- 2,3-dioxo-6-nitro-7-sulfamoylbenzo(f)quinoxaline inhibits the reaction [tetrathiomolybdate affects entrainment of circadian clock], in Brain, Neurons (PMID 24161278)
- cupric chloride inhibits the reaction [tetrathiomolybdate affects entrainment of circadian clock], in Brain, Neurons (PMID 24161278)
- staurosporine aglycone inhibits the reaction [tetrathiomolybdate affects entrainment of circadian clock], in Brain, Neurons (PMID 24161278)
- tetrathiomolybdate affects entrainment of circadian clock, in Brain, Neurons (PMID 24161278)
- tetrathiomolybdate results in increased lactate biosynthetic process, in Pancreas, Islets of Langerhans, Cell Line, Tumor (PMID 24218578)
- tetrathiomolybdate results in increased lactate biosynthetic process, in Pancreas, Islets of Langerhans (PMID 24218578)
- tetrathiomolybdate results in decreased lipid catabolic process, in Pancreas, Islets of Langerhans (PMID 24218578)
- tetrathiomolybdate inhibits the reaction [[cupric chloride results in increased abundance of Copper] promotes the reaction [[[lead acetate results in increased abundance of Lead] which results in increased lipid oxidation] which results in increased abundance of Malondialdehyde]], in Neurons, Cell Line, Transformed (PMID 40010429)
- tetrathiomolybdate inhibits the reaction [[lead acetate results in increased abundance of Lead] promotes the reaction [[[cupric chloride results in increased abundance of Copper] which results in increased lipid oxidation] which results in increased abundance of Malondialdehyde]], in Neurons, Cell Line, Transformed (PMID 40010429)
- tetrathiomolybdate results in increased negative regulation of mitotic cell cycle, in Pancreas, Islets of Langerhans, Cell Line, Tumor (PMID 24218578)
- tetrathiomolybdate inhibits the reaction [di-2-pyridylketone-4,4-dimethyl-3-thiosemicarbazone inhibits the reaction [[Tetradecanoylphorbol Acetate co-treated with Ionomycin] results in increased positive regulation of T cell activation]], in T-Lymphocytes, Cells, Cultured (PMID 23134680)
- tetrathiomolybdate inhibits the reaction [[cupric chloride results in increased abundance of Copper] promotes the reaction [[[lead acetate results in increased abundance of Lead] which results in increased reactive oxygen species metabolic process] which results in increased abundance of Reactive Oxygen Species]], in Neurons, Cell Line, Transformed (PMID 40010429)
- tetrathiomolybdate inhibits the reaction [[lead acetate results in increased abundance of Lead] promotes the reaction [[[cupric chloride results in increased abundance of Copper] which results in increased reactive oxygen species metabolic process] which results in increased abundance of Reactive Oxygen Species]], in Neurons, Cell Line, Transformed (PMID 40010429)
- tetrathiomolybdate affects regulation of mitochondrial membrane potential, in Pancreas, Islets of Langerhans, Cell Line, Tumor (PMID 24218578)
- tetrathiomolybdate results in decreased response to xenobiotic stimulus, in Liver (PMID 27349771)
- [tetrathiomolybdate results in decreased response to xenobiotic stimulus] which results in decreased susceptibility to Thioacetamide, in Liver (PMID 27349771)
- tetrathiomolybdate inhibits the reaction [[cupric chloride results in increased abundance of Copper] inhibits the reaction [[lead acetate results in increased abundance of Lead] which results in increased superoxide dismutase activity]], in Neurons, Cell Line, Transformed (PMID 40010429)
- tetrathiomolybdate inhibits the reaction [[cupric chloride results in increased abundance of Copper] inhibits the reaction [[[lead acetate results in increased abundance of Lead] which results in increased superoxide dismutase activity] which results in increased activity of SOD1 protein]], in Neurons, Cell Line, Transformed (PMID 40010429)
- tetrathiomolybdate inhibits the reaction [[cupric chloride results in increased abundance of Copper] inhibits the reaction [[[lead acetate results in increased abundance of Lead] which results in increased superoxide dismutase activity] which results in increased activity of SOD2 protein]], in Neurons, Cell Line, Transformed (PMID 40010429)
- tetrathiomolybdate inhibits the reaction [[lead acetate results in increased abundance of Lead] inhibits the reaction [[cupric chloride results in increased abundance of Copper] which results in increased superoxide dismutase activity]], in Neurons, Cell Line, Transformed (PMID 40010429)
